A compound

[Properties]
Formula: C17H22O4
Exact mass: 290.1518
Mol weight: 290.35

[Reactions]
Feruloyl-CoA + Malonyl-CoA + Hexanoyl-CoA + H2O <=> this compound + 3 CoA + 2 CO2 (R08797)
this compound <=> [6]-Gingerol (R08800)
1-(3,4-Dihydroxyphenyl)-1-decene-3,5-dione + S-Adenosyl-L-methionine <=> this compound + S-Adenosyl-L-homocysteine (R08803, EC 2.1.1.-)

[Pathways]
Stilbenoid, diarylheptanoid and gingerol biosynthesis (map00945)
Biosynthesis of secondary metabolites (map01110)

[Classification]
Lipids > PK  Polyketides > PK15 Phenolic lipids > PK1502 Alkyl catechols and derivatives

This compound is 1-Dehydro-[6]-gingerdione.
KEGG compound C17746

[Cross-references]
PubChem: 96024073
ChEBI: 81311
J-GLOBAL: J435.248C J467.914H
